Nicotinate and nicotinamide metabolism

ModelSEED model template for archaea, version 6. Each reaction is followed by the functional roles that bring it into a model.

H2O + NAD <=> H+ + Nicotinamide + ADPribose (rxn00075; gapfilling)
  requires: Nicotine adenine dinucleotide glycohydrolase (NADGH) (EC 3.2.2.5)
H2O + Nicotinamide => NH3 + Niacin (rxn00938; conditional)
  requires: Nicotinamidase (EC 3.5.1.19)
H2O + NADP + Niacin <=> NADPH + H+ + 6-Hydroxynicotinate (rxn01261; conditional)
H2O + O2 + 6-Hydroxynicotinate => H2O2 + 2,6-Dihydroxynicotinate (rxn04998; conditional)
H2O + O2 + 2,6-Dihydroxynicotinate => CO2 + Formate + H+ + Maleamate (rxn07773; gapfilling)
NH3 + Maleate <=> H2O + Maleamate (rxn02523; conditional)
  requires: Maleamate amidohydrolase, NicF (EC 3.5.1.107)
H2O + N-Formyl maleamic acid <=> Formate + H+ + Maleamate (rxn12748; conditional)
  requires: N-formylmaleamate deformylase, NicD (EC 3.5.1.106)
H2O + NAD => AMP + 2 H+ + Nicotinamide ribonucleotide (rxn00076; conditional)
  requires: NADH pyrophosphatase (EC 3.6.1.22) OR NADH pyrophosphatase (EC 3.6.1.22), decaps 5'-NAD modified RNA
ATP + Nicotinamide ribonucleotide => NAD + PPi (rxn00105; conditional)
  requires: Nicotinate-nucleotide adenylyltransferase (EC 2.7.7.18) OR Nicotinamide-nucleotide adenylyltransferase, NadM family (EC 2.7.7.1) OR Nicotinamide-nucleotide adenylyltransferase, NadR family (EC 2.7.7.1) OR Nicotinamide-nucleotide adenylyltransferase (EC 2.7.7.1)
ATP + NAD <=> NADP + ADP + H+ (rxn00077; conditional)
  requires: NAD kinase (EC 2.7.1.23) OR NAD kinase (EC 2.7.1.23) homolog
NAD + NADPH => NADH + NADP (rxn00083; conditional)
  requires: Soluble pyridine nucleotide transhydrogenase (EC 1.6.1.1) OR (NAD(P) transhydrogenase alpha subunit (EC 1.6.1.2) AND NAD(P) transhydrogenase subunit beta (EC 1.6.1.2) AND NAD(P) transhydrogenase C-domain of subunit alpha (EC 1.6.1.2) AND NAD(P) transhydrogenase N-domain of subunit alpha (EC 1.6.1.2))
H2O + NADP => NAD + Phosphate (rxn00088; conditional)
H2O + NADP <=> Nicotinamide + ADPribose 2'-phosphate (rxn00089; conditional)
S-Adenosyl-L-methionine + Nicotinamide <=> S-Adenosyl-homocysteine + 1-Methylnicotinamide (rxn00939; conditional)
H2O + O2 + 1-Methylnicotinamide => H2O2 + H+ + 1-Methyl-4-pyridone-3-carboximide (rxn11592; conditional)
2,3-Dimethylmalate <=> Pyruvate + Propionate (rxn00987; conditional)
2,3-Dimethylmalate <=> H2O + Dimethylmaleic acid (rxn02202; conditional)
Methylitaconate <=> Dimethylmaleic acid (rxn02204; conditional)
H2O + O2 + H+ + (S)-6-Hydroxynicotine => H2O2 + 6-Hydroxypseudooxynicotine (rxn02292; conditional)
O2 + 2 6-Hydroxypseudooxynicotine => 2 2,6-Dihydroxypseudooxynicotine (rxn07345; conditional)
H2O + 2,6-Dihydroxypseudooxynicotine <=> H+ + 2,6-Dihydroxypyridine + 4-Methylaminobutyrate (rxn07346; conditional)
NADH + O2 + H+ + 2,6-Dihydroxypyridine => H2O + NAD + 2,3,6-Trihydroxypyridine (rxn02881; conditional)
O2 + 2,3,6-Trihydroxypyridine => CO2 + H+ + Maleamate (rxn07739; gapfilling)
H2O + O2 + H+ + (R)-6-Hydroxynicotine => H2O2 + 6-Hydroxypseudooxynicotine (rxn04956; conditional)
2 H2O + 1,4,5,6-Tetrahydro-6-oxonicotinate <=> NH3 + 2-Formylglutarate (rxn07774; conditional)
NADH + H+ + 2-Formylglutarate <=> NAD + (S)-2-(Hydroxymethyl)glutarate (rxn07775; conditional)
(S)-2-(Hydroxymethyl)glutarate <=> H2O + 2-Methyleneglutarate (rxn07776; gapfilling)
2-Methyleneglutarate <=> Methylitaconate (rxn02756; conditional)
ATP + NH3 + Deamido-NAD => NAD + PPi + AMP + 2 H+ (rxn00138; conditional)
  requires: NAD synthetase (EC 6.3.1.5)
H2O + ATP + L-Glutamine + Deamido-NAD => NAD + PPi + AMP + L-Glutamate + 2 H+ (rxn00190; conditional)
  requires: Glutamine amidotransferase chain of NAD synthetase
O2 + L-Aspartate => H2O2 + H+ + Iminoaspartate (rxn00338; conditional)
  requires: L-aspartate oxidase (EC 1.4.3.16)
Glycerone-phosphate + Iminoaspartate => 2 H2O + Phosphate + Quinolinate (rxn02988; conditional)
  requires: Quinolinate synthetase (EC 4.1.99.-) OR Quinolinate synthetase (EC 2.5.1.72)
H+ + PRPP + Quinolinate => CO2 + PPi + Nicotinate ribonucleotide (rxn02402; conditional)
  requires: Quinolinate phosphoribosyltransferase [decarboxylating] (EC 2.4.2.19)
H2O + ATP + PRPP + Niacin => ADP + Phosphate + PPi + H+ + Nicotinate ribonucleotide (rxn08981; gapfilling)
  requires: Nicotinate phosphoribosyltransferase (EC 2.4.2.11) AND Nicotinate phosphoribosyltransferase (EC 6.3.4.21)
PPi + Nicotinate ribonucleotide <=> PRPP + Niacin (rxn01265; conditional)
  requires: Nicotinate phosphoribosyltransferase (EC 2.4.2.11) OR Nicotinate phosphoribosyltransferase (EC 6.3.4.21)
S-Adenosyl-L-methionine + Niacin <=> S-Adenosyl-homocysteine + Gynesine (rxn01262; conditional)
H2O + Nicotinamide ribonucleotide <=> H+ + ribose-5-phosphate + Nicotinamide (rxn00940; conditional)
PPi + Nicotinamide ribonucleotide <=> PRPP + Nicotinamide (rxn00941; conditional)
  requires: Nicotinamide phosphoribosyltransferase (EC 2.4.2.12)
Phosphate + N-Ribosylnicotinamide <=> H+ + Nicotinamide + Ribose 1-phosphate (rxn01646; conditional)
  requires: Purine nucleoside phosphorylase (EC 2.4.2.1) OR N-Ribosylnicotinamide phosphorylase (EC 2.4.2.1)
Phosphate + Nicotinate D-ribonucleoside <=> H+ + Niacin + Ribose 1-phosphate (rxn01647; conditional)
  requires: Purine nucleoside phosphorylase (EC 2.4.2.1)
Niacin + 1-Methylpyrrolinium => CO2 + Nicotine (rxn02053; gapfilling)
H2O + N-Ribosylnicotinamide <=> H+ + D-Ribose + Nicotinamide (rxn00942; conditional)
H2O + Nicotinamide ribonucleotide <=> NH3 + Nicotinate ribonucleotide (rxn01669; conditional)
  requires: nicotinamide-nucleotide amidase (EC 3.5.1.42)
ATP + Nicotinate ribonucleotide <=> PPi + Deamido-NAD (rxn02155; conditional)
  requires: Nicotinate-nucleotide adenylyltransferase (EC 2.7.7.18)
H2O + Deamido-NAD <=> AMP + 2 H+ + Nicotinate ribonucleotide (rxn02154; conditional)
H2O + Nicotinate ribonucleotide => Phosphate + Nicotinate D-ribonucleoside (rxn02400; conditional)
  requires: 5'-nucleotidase (EC 3.1.3.5) OR 5-nucleotidase SurE (EC 3.1.3.5) OR Exopolyphosphatase (EC 3.6.1.11)
ADP + H+ + Nicotinate ribonucleotide <=> ATP + Nicotinate D-ribonucleoside (rxn02401; conditional)
H2O + Nicotinamide ribonucleotide => Phosphate + N-Ribosylnicotinamide (rxn01670; conditional)
  requires: 5'-nucleotidase (EC 3.1.3.5) OR NMN phosphatase (EC 3.1.3.5) OR 5-nucleotidase SurE (EC 3.1.3.5)
ATP + N-Ribosylnicotinamide => ADP + H+ + Nicotinamide ribonucleotide (rxn01671; conditional)
  requires: Ribosylnicotinamide kinase (EC 2.7.1.22) OR Ribosylnicotinamide kinase, eukaryotic (EC 2.7.1.22)
NADP + L-Aspartate => NADPH + 2 H+ + Iminoaspartate (rxn05117; conditional)
  requires: L-Aspartate dehydrogenase (EC 1.4.1.21)
NAD + L-Aspartate => NADH + 2 H+ + Iminoaspartate (rxn05119; conditional)
  requires: L-Aspartate dehydrogenase (EC 1.4.1.21)
2 H+ + 6-Hydroxynicotinate + Reducedferredoxin <=> 1,4,5,6-Tetrahydro-6-oxonicotinate + Oxidizedferredoxin (rxn06329; conditional)
2,6-Dihydroxypseudooxynicotine <=> H2O + H+ + 2,6-Dihydroxy-N-methylmyosmine (rxn07737; gapfilling)
H2O + O2 + 1-Methylnicotinamide => H2O2 + H+ + N'-Methyl-2-pyridone-5-carboxamide (rxn11917; conditional)
ATP + Glycine + Niacin => PPi + AMP + 2 H+ + Nicotinurate (rxn11953; gapfilling)
2 O2 + 2 2,3,6-Trihydroxypyridine => 2 H2O2 + 2 H+ + Blue pigment (rxn12015; gapfilling)
NADH + O2 + 2 H+ + 6-Hydroxynicotinate => H2O + NAD + CO2 + 2,5-Dihydroxypyridine (rxn12746; conditional)
  requires: 6-hydroxynicotinate 3-monooxygenase, NicC (EC 1.14.13.114)
O2 + 2,5-Dihydroxypyridine => H+ + N-Formyl maleamic acid (rxn12749; conditional)
  requires: 2,5-dihydroxypyridine 5,6-dioxygenase, NicX (EC 1.13.11.9)